MNXR155204: Ethanolamine phosphotransferase(C16:0,C16:0)

Reaction: Diacylglycerol(plasmodium,C16:0,C16:0) (MNXM1092763) + CDP-ethanolamine (MNXM1103456) = Phosphatidyl ethanolamine(plasmodium,C16:0,C16:0) (MNXM1093922) + CMP (MNXM1103302)
Not balanced or not checked.
Compounds:
- Diacylglycerol(plasmodium,C16:0,C16:0) (MNXM1092763; biggM:dag_pf_16_0_16_0)
- CDP-ethanolamine (MNXM1103456; chebi:57876), C11H19N4O11P2, charge -1, SMILES NC1=NC(=O)N([C@@H]2O[C@H](COP(=O)([O-])OP(=O)([O-])OCC[NH3+])[C@@H](O)[C@H]2O)C=C1
- Phosphatidyl ethanolamine(plasmodium,C16:0,C16:0) (MNXM1093922; biggM:pe_pf_16_0_16_0)
- CMP (MNXM1103302; chebi:60377), C9H12N3O8P, charge -2, SMILES NC1=NC(=O)N([C@@H]2O[C@H](COP(=O)([O-])[O-])[C@@H](O)[C@H]2O)C=C1

The same reaction in each source database:
- BiGG CEPTE_16_0_16_1 (Ethanolamine phosphotransferase(C16:0,C16:0)): CMP C9H12N3O8P + H+ + Phosphatidyl ethanolamine(plasmodium,C16:0,C16:0) = CDPethanolamine C11H19N4O11P2 + Diacylglycerol(plasmodium,C16:0,C16:0)
